EC 2.7.7.8: polyribonucleotide nucleotidyltransferase (BRENDA) (part 1 of 7)
Reaction: RNAn+1 + phosphate = RNAn + a nucleoside diphosphate
Class: Transferases > Transferring phosphorus-containing groups > Nucleotidyltransferases
Synonyms: AtcpPNPase, AtmtPNPase, chloroplast PNPase, cpPNPase, hPNPase(old-35), hPNPaseold-35, nucleoside diphosphate:polynucleotidyl transferase, nucleotidyltransferase, polyribonucleotide, PNP, PNPase, polynucleotide phosphorylase, polyribonucleotide phosphorylase, RNase PH

Protein in Escherichia coli: studied in [Zhou 1997, Littauer 1982, Godefroy-Colburn 1972, Soreq 1977, Smith 1974, Carpousis 1994, Lisitsky 1999, Spickler 2000, Zangrossi 2000, Baginsky 2001, Hayakawa 2001, Yehudai-Resheff 2001, Bermudez-Cruz 2002, Mohanty 2002, Awano 2008, Chang 2008, Del Favero 2008, Andrade 2008, Becket 2012, Wong 2013, Nurmohamed 2011, Carzaniga 2015, Bandyra 2016, Carzaniga 2017]; PNPase is one of the cold shock-induced proteins in Escherichia coli, pnp gene encoding PNPase is essential for growth at low temperatures [Mohanty 2000]; pnp (P05055) [Duran-Figueroa 2006, Briani 2007, Amblar 2007, Shi 2008, Matus-Ortega 2007, Cameron 2019]; specific sites in the 5-untranslated region of enzyme mRNA are required for enzyme-sensitive cold-inducued suppression of Rho-dependent transcription termination [Marchi 2007]; pnp (P05055) (and several other genotypes of bacterial strains used) [Carzaniga 2009]; pnp (A7ZS61) [Nurmohamed 2009]; gene pnp [Carzaniga 2012, De Lay 2011]
Reaction and mechanism in Escherichia coli: RNAn+1 + phosphate = RNAn + a nucleoside diphosphate (PNPase exhibits 3'-to-5' exonucleolytic activity) [Zhou 1997]; RNAn+1 + phosphate = RNAn + a nucleoside diphosphate (mechanism of elongation, overview) [Godefroy-Colburn 1972]; RNAn+1 + phosphate = RNAn + a nucleoside diphosphate (stem-loops of 7,9 or 11 bp block the processive 3'-5' exonuclease action of PNPase) [Spickler 2000]
Natural substrates and products in Escherichia coli: RNAn + a nucleoside diphosphate -> RNAn+1 + phosphate (PNPase exonuclease activity plays an essential role in tRNA, mRNA and ribosome metabolism) [Zhou 1997]; RNAn + a nucleoside diphosphate <=> RNAn+1 + phosphate (PNPase is involved in RNA degradation) [Godefroy-Colburn 1972]; RNAn + a nucleoside diphosphate -> RNAn+1 + phosphate (PNPase synthesizes long, highly heteropolymeric poly(A) tails in vivo and accounts for all of the residual polyadenylylation in poly(A) polymerase deficient strains, in addition PNPase is responsible for adding the C and U residues that are found in poly(A) tails in exponentially growing wild-type cultures) [Mohanty 2000]; RNAn + a nucleoside diphosphate -> RNAn+1 + phosphate (PNPase and RNAse II play an essential role in degrading fragments of mRNA generated by prior cleavage by endonucleases) [Spickler 2000]; RNAn + a nucleoside diphosphate -> RNAn+1 + phosphate (either in the form of a homotrimeric enzyme or associated in a multiprotein complex, the degradosome, PNPase is involved in RNA processing) [Zangrossi 2000]; RNAn + a nucleoside diphosphate -> RNAn+1 + phosphate (PNPase specifically binds to 8-oxoguanine-containing RNA, it is suggested that PNPase discriminate between oxidized and normal RNA which my contribute to a high fidelity of translation) [Hayakawa 2001]; RNAn + a nucleoside diphosphate <=> RNAn+1 + phosphate [Yehudai-Resheff 2001]; RNAn + a nucleoside diphosphate -> RNAn+1 + phosphate (PNPase accounts for 10% of total mRNA decay, PNPase can bind double stranded DNA, however the affinity is lower than that obtained for both RNA and single stranded DNA binding) [Bermudez-Cruz 2002]; suppression of Rho-dependent transcription termination within the enzyme gene and its restoration by enzyme protein is an autogenous regulation circuit that modulates enzyme gene expression during cold acclimation [Marchi 2007]; polynucleotide phosphorylase is essential for growth at low temperatures, while polymerization activity is not essential. RNase PH domains 1 and 2 of polynucleotide phosphorylase are important for its cold shock function, suggesting that the RNase activity of the enzyme is critical for its essential function at low temperature. Its polymerization activity is dispensable in its cold shock function. The RNase R , which is cold inducible, cannot complement the cold shock function of PNPase [Awano 2008]; regulates its own expression at the level of mRNA stability and translation [Carzaniga 2009]
Natural substrates and products in Escherichia coli: polyribonucleotide phosphorylase-mediated degradation is a major regulatory event controlling the levels of sRNAs, namely stationary phase regulators MicA and RybB, that are required for the accurate expression of outer membrane proteins. Degradation by PNPase surpasses the effect of endonucleolytic cleavages by RNase E. Polyribonucleotide phosphorylase is an important enzyme in the growth phase adaptation to stationary phase [Andrade 2008]; RNAn+1 + phosphate -> RNAn + a nucleoside diphosphate [Becket 2012]; RNAn+1 + phosphate <=> RNAn + a nucleoside diphosphate (in addition to its degradative role, PNPase can also function as a polymerase, adding 3' tails to transcripts. The reverse of degradation is favored when nucleoside diphosphate rather than inorganic phosphate is present in excess) [Nurmohamed 2011]
Substrates and products in Escherichia coli: poly(A) + ADP <=> poly(A)+1 + phosphate [Littauer 1982, Smith 1974, Yehudai-Resheff 2001]; poly(C) + CDP <=> poly(C)+1 + phosphate [Littauer 1982]; poly(G) + GDP <=> poly(G)+1 + phosphate [Littauer 1982, Yehudai-Resheff 2001]; poly(I) + IDP <=> poly(I)+1 + phosphate [Littauer 1982]; ribonucleoside 5'-diphosphate + phosphate -> ribonucleoside 5'-diphosphate + phosphate (product: exchange reaction) [Littauer 1982]; RNAn + a nucleoside diphosphate <=> RNAn+1 + phosphate (specificity overview) [Littauer 1982, Godefroy-Colburn 1972]; RNAn + a nucleoside diphosphate <=> RNAn+1 + phosphate (polymerization of IDP) [Littauer 1982]; RNAn + a nucleoside diphosphate <=> RNAn+1 + phosphate (polymerization of CDP) [Littauer 1982]; RNAn + a nucleoside diphosphate <=> RNAn+1 + phosphate (polymerization of GDP) [Littauer 1982]; RNAn + a nucleoside diphosphate <=> RNAn+1 + phosphate (polymerization of ADP) [Littauer 1982]; RNAn + a nucleoside diphosphate <=> RNAn+1 + phosphate (de novo synthesis of polynucleotides, each of the 4 common ribonucleoside diphosphates can serve separately as a substrate for the polymerization reaction, leading to the formation of homopolymers, polymerization of a mixture of nucleoside diphosphates containing different bases results in the formation of a random copolymer, the enzyme does not require a template and cannot copy one, elongation of a primer oligonucleotide with at least 2 nucleoside residues and a free 3'-terminal hydroxyl group, in the reverse reaction breakdown of polyribonucleotides by phosphorolytic cleavage of the internucleotide bonds) [Littauer 1982]; RNAn+1 + phosphate <=> RNAn + a nucleoside diphosphate [Littauer 1982, Godefroy-Colburn 1972]; ADP + globin mRNAn -> globin mRNAn+1 + phosphate [Soreq 1977]; rabbit globin mRNAn+1 + phosphate -> ADP + rabbit globin mRNAn (only the poly(A) tail of the mRNA is removed) [Soreq 1977]; RNAn + a nucleoside diphosphate <=> RNAn+1 + phosphate [Soreq 1977]; RNAn+1 + phosphate <=> RNAn + a nucleoside diphosphate (processive phosphorolysis of the poly(A) tail of each globin mRNA chain) [Soreq 1977]; poly(A)+1 + phosphate <=> poly(A) + ADP [Smith 1974]; poly(I) + IDP -> poly(I)+1 + phosphate [Smith 1974]; RNAn + a nucleoside diphosphate -> RNAn+1 + phosphate (polymerization of ADP) [Smith 1974, Carpousis 1994]; RNAn+1 + phosphate <=> RNAn + a nucleoside diphosphate (phosphorolysis of poly(I)) [Smith 1974]; RNAn+1 + phosphate <=> RNAn + a nucleoside diphosphate (phosphorolysis of poly(A)) [Smith 1974]
Substrates and products in Escherichia coli: RNAn+1 + phosphate -> RNAn + a nucleoside diphosphate (PNPase prefers degradation of polyadenylated and polyuridinylated RNAs due to the high binding affinities for poly(A) and poly(U), no activity with polyguanylated RNA) [Lisitsky 1999]; examination of phosphorolytic activity. Enzyme is able to digest a substrate with a 3' single-stranded tail as well as a substrate possessing a 3' stem-loop structure. Presence of nucleoside diphosphates has no effect on the phosphorolytic activity [Chang 2008]; under conditions of excess nucleoside diphosphate and low concentrations of phosphate, PNPase catalyses the reverse reaction to add 3' extensions to transcripts [Nurmohamed 2009]; RNAn + a nucleoside diphosphate -> RNAn+1 + phosphate [Nurmohamed 2009]; RNAn+1 + phosphate substrate is synthetic radiolabeled SL9A RNA; products: RNAn + a nucleoside diphosphate [Wong 2013]; RNAn+1 + phosphate <=> RNAn + a nucleoside diphosphate (substrates used for the forward degradation reaction are poly(rA) 15-mer RNA and phosphate; product: substrates used for the reverse polymerization reaction are poly(rA) 15-mer RNA and ADP) [Nurmohamed 2011]
Metals and ions in Escherichia coli: Ca2+ (no effect in E. coli enzyme, 0.005 mM, 3fold activation of Bacillus stearothermophilus enzyme) [Littauer 1982]; Cd2+ (can partially replace Mg2+ in activation) [Littauer 1982]; Co2+ (can partially replace Mg2+ in activation) [Littauer 1982]; Cu2+ (can partially replace Mg2+ in activation) [Littauer 1982]; Mg2+ (required for activity) [Littauer 1982]; Mg2+ (Km: 0.05 mM) [Littauer 1982]; Mg2+ (100000 Da form requires high Mg2+ concentrations) [Littauer 1982]; Mn2+ (can partially replace Mg2+ in activation) [Littauer 1982]; Mn2+ (200000 Da form requires Mn2+ for NDP polymerization, polymerization of GDP proceedes efficiently in presence of Mn2+ at 60°C, polymerization with a mutant enzyme from E. coli Q13 requires Mn2+ rather than Mg2+) [Littauer 1982]; Ni2+ (can partially replace Mg2+ in activation) [Littauer 1982]; Zn2+ (can partially replace Mg2+ in activation) [Littauer 1982]; Mg2+ (essential cofactor for PNPase catalysis) [Nurmohamed 2009]; Mn2+ (Mn2+ can substitute for Mg2+ as an essential co-factor for PNPase catalysis) [Nurmohamed 2009]; Mg2+ required [Wong 2013]; Mg2+ (required) [Nurmohamed 2011]; Mn2+ (manganese can substitute for magnesium as the catalytic metal in PNPase, and RNA degradation) [Nurmohamed 2011]
Activators (+) in Escherichia coli: spermidine (0.1-1.0 mM, activates ADP-phosphate exchange 2fold) [Littauer 1982]; spermine (0.1-1.0 mM, activates ADP-phosphate exchange 2fold) [Littauer 1982]; diphosphate (activation of PNPase RNA synthesis activity at very low concentrations of phosphate) [Lisitsky 1999]; phosphate (1-10 mM, strong activation of PNPase exonuclease activity) [Lisitsky 1999]; phosphate [Baginsky 2001, Yehudai-Resheff 2001]; citrate (a PNPase-mediated response to citrate, and PNPase deletion broadly impacts on the metabolome. PNPase-dependent cells show reduced growth in the presence of increased citrate concentration. In vitro, citrate directly binds and modulates PNPase activity, and the enzyme is inhibited by binding of metal-chelated citrate, predominantly complexed as magnesium-citrate, in the active site at physiological concentrations. In the contrary, metal-free citrate is bound at a vestigial active site, where it stimulates PNPase activity, this vestigial site as an allosteric binding pocket that recognizes metal-free citrate) [Nurmohamed 2011]
Inhibitors (-) in Escherichia coli: 5-Fluorouridine diphosphate [Littauer 1982]; 6-azauridine [Littauer 1982]; Acridine orange [Littauer 1982]; phosphonic acid analog of ADP [Littauer 1982]; ATP (5 mM, 28°C, presence of MgCl2, 30% residual activity. Allosteric inhibition of both polymerization and phosphorolytic activities, mixed-type inhibition toward phosphate) [Del Favero 2008]; beta,gamma-Imido-ATP (5 mM, 28°C, presence of MgCl2, 50% residual activity) [Del Favero 2008]; dATP (5 mM, 28°C, presence of MgCl2, 39% residual activity) [Del Favero 2008]; dGTP (5 mM, 28°C, presence of MgCl2, 40% residual activity) [Del Favero 2008]; GTP (5 mM, 28°C, presence of MgCl2, 65% residual activity) [Del Favero 2008]; not inhibitory: CTP, UTP [Del Favero 2008]; citrate (a PNPase-mediated response to citrate, and PNPase deletion broadly impacts on the metabolome. PNPase-dependent cells show reduced growth in the presence of increased citrate concentration. In vitro, citrate directly binds and modulates PNPase activity, and the enzyme is inhibited by binding of metal-chelated citrate, predominantly complexed as magnesium-citrate, in the active site at physiological concentrations. In the contrary, metal-free citrate is bound at a vestigial active site, where it stimulates PNPase activity) [Nurmohamed 2011]
KM in Escherichia coli: 0.05 mM for Mg2+ [Littauer 1982]; values for Km with polynucleotides longer than 20 nucleotides are much smaller than the Km for oligonucleotides which lies at approx. 0.05 mM [Godefroy-Colburn 1972]; 0.000166 mM for globin mRNA (pH 8.0, 37°C, phosphorolysis of poly(A)tail from rabbit globin mRNA) [Soreq 1977]
Specific activity in Escherichia coli: 27.67 µmol/min/mg [Soreq 1977]
Function in Escherichia coli: physiological function (PNPase is a processive exoribonuclease that contributes to messenger RNA turnover and quality control of ribosomal RNA precursors) [Nurmohamed 2009]; malfunction (deletion of the pnp gene, encoding polynucleotide phosphorylase, results in increased biofilm formation in Escherichia coli) [Carzaniga 2012]; metabolism (PNPase, together with the endonuclease RNase E, the DEAD-box RNA helicase RhlB, and enolase, constitutes the RNA degradosome, a multiprotein machine devoted to RNA degradation) [Carzaniga 2012]; physiological function (polynucleotide phosphorylase is an RNA processing enzyme and a component of the RNA degradosome. It plays an important role in RNA processing and turnover, being implicated in RNA degradation and in polymerization of heteropolymeric tails at the 3'-end of mRNA. PNPase is necessary to maintain bacterial cells in the planktonic mode through downregulation of pgaABCD expression and poly-N-acetylglucosamine production. But the pnp gene is not essential. Negative regulation of the poly-N-acetylglucosamine biosynthetic operon pgaABCD by PNPase) [Carzaniga 2012]; malfunction (spontaneous mutations resulting from replication errors, which are normally repaired by the mismatch repair system, are sharply reduced in a polynucleotide phosphorylase-deficient Escherichia coli strain) [Becket 2012]; the increase in the rNDP pools generated by polynucleotide phosphorylase degradation of RNA is responsible for the spontaneous mutations observed in an mismatch repair-deficient background, and is also responsible for the observed mutations in the mutT mutator background and those that occur after treatment with 5-bromodeoxyuridine [Becket 2012]; physiological function (polynucleotide phosphorylase plays a central role in RNA degradation, generating a pool of ribonucleoside diphosphates that can be converted to deoxyribonucleoside diphosphates by ribonucleotide reductase) [Becket 2012]; evolution polynucleotide phosphorylase is a conserved, widely distributed phosphorolytic 3'-5' exoribonuclease [Wong 2013]; the S1 and KH domains of polynucleotide phosphorylase determine the efficiency of RNA binding and enzyme autoregulation, modeling of the roles of the KH and S1 domains in PNPase-RNA interactions and in substrate binding, overview [Wong 2013]; metabolism (the Krebs cycle metabolite citrate affects the activity of Escherichia coli polynucleotide phosphorylase (PNPase) and, conversely, that cellular metabolism is affected widely by PNPase activity, a PNPase-mediated response to citrate, and PNPase deletion broadly impacts on the metabolome and on global gene expression, detailed overview) [Nurmohamed 2011]
Function in Escherichia coli: physiological function (metabolite-bound PNPase structure and evidence for an allosteric pocket, overview) [Nurmohamed 2011]; malfunction (loss-of-function mutations in pnp result in a decreased stability of several sRNAs including RyhB, SgrS, and CyaR and also decrease both the negative and positive regulation by sRNAs. The defect in stability of CyaR and in negative and positive regulation are suppressed by deletion mutations in RNase E. Lack of sRNA-mediated regulation in the absence of an active form of PNPase is due to the rapid turnover of sRNA resulting from an increase in RNase E activity and/or an increase in access of other ribonucleases to sRNAs. The defect in sRNA regulation caused by the pnp mutations is independent of Hfq. While Hfq does not appear to be limiting, it seems possible that lack of PNPase leads to inactivation of Hfq) [De Lay 2011]; physiological function (in vitro, enzyme forms a ternary complex comprised of PNPase, chaperine Hfq, and sRNA and PNPase and Hfq may also form a ribonucleoprotein complex in the cell. In in vitro studies, PNPase readily degrades sRNAs in the absence of Hfq, but binds and is unable to degrade sRNAs in its presence) [Bandyra 2016]; physiological function (polynucleotide phosphorylase enhances both homologous recombination upon P1 transduction and error prone DNA repair of double strand breaks induced by radiomimetic zeocin. Homologous recombination does not require polynucleotide phosphorylasephosphorolytic activity and is modulated by its RNA binding domains whereas error prone DNA repair of zeocin-induced DNA damage is dependent on polynucleotide phosphorylase catalytic activity and cannot be suppressed by overexpression of RNase II. Polynucleotide phosphorylase mutants are more sensitive than the wild-type to zeocin. This phenotype depends on polynucleotide phosphorylasephosphorolytic activity and is suppressed by RNase II) [Carzaniga 2017]; physiological function (polynucleotide phosphorylase contributes to the degradation of specific short mRNA fragments, the majority of which bind RNA chaperone Hfq and are derived from targets of sRNAs. The mRNA-derived fragments accumulate in the absence of polynucleotide phosphorylase or its exoribonuclease activity and interact with polynucleotide phosphorylase. Mutations in chaperone Hfq or in the seed pairing region of some sRNAs eliminate the requirement of polynucleotide phosphorylase for their stability) [Cameron 2019]
Expression in Escherichia coli: PNPase regulates its own expression via a reversible RNase III-independent pathway acting upstream from the RNase III-dependent branch. This pathway requires the PNPase RNA binding domains KH and S1 but not its phosphorolytic activity [Carzaniga 2015]
Localisation in Escherichia coli: membrane (membrane vesicles) [Littauer 1982]; soluble [Littauer 1982, Godefroy-Colburn 1972]
Source tissue in Escherichia coli: intracellular levels of PNPase are regulated by polyadenylation levels of transcripts [Mohanty 2002]
Variants in Escherichia coli: A552T (complementation of growth defect at 15°C of host strain. Modest effect of mutation on phosphorolytic activity and protein abundance) [Briani 2007]; A552T (ratio of phosphorolytic activity to polynucleotide phosphorylase activity 0.7, as compared with 1.0 in wild-type) [Briani 2007]; DELTA549-709 (complementation of growth defect at 15°C of host strain) [Briani 2007]; E371K (complementation of growth defect at 15°C of host strain. Modest effect of mutation on phosphorolytic activity and protein abundance) [Briani 2007]; E371K (ratio of phosphorolytic activity to polynucleotide phosphorylase activity 0.6, as compared with 1.0 in wild-type) [Briani 2007]; E81D (complementation of growth defect at 15°C of host strain. Increase in PNPase abundance without significantly impairing phosphorolytic activity) [Briani 2007]; E81D (impaired growth at 15°C, ratio of phosphorolytic activity to polynucleotide phosphorylase activity 1.6, as compared with 1.0 in wild-type) [Briani 2007]; E81K (complementation of growth defect at 15°C of host strain. Increase in PNPase abundance without significantly impairing phosphorolytic activity) [Briani 2007]; E81K (impaired growth at 15°C, ratio of phosphorolytic activity to polynucleotide phosphorylase activity 0.4, as compared with 1.0 in wild-type) [Briani 2007]; deletion of KHS1 domain, ratio of phosphorolytic activity to polynucleotide phosphorylase activity 0.6, as compared with 1.0 in wild-type. Deletion mutant lacking amino acids 549-709, no growth at 15°C. Both first and second core domains are involved in the catalysis of the phosphorolytic reaction, and both phosphorolytic activity and RNA binding are required for autogenous regulation and growth in the cold [Briani 2007]; P98L (complementation of growth defect at 15°C of host strain, forms of smaller colonies than host strain. Severe reduction of enzyme activity and increased PNPase expression levels) [Briani 2007]; P98L (impaired growth at 15°C, ratio of phosphorolytic activity to polynucleotide phosphorylase activity 0.03, as compared with 1.0 in wild-type) [Briani 2007]; R97C (complementation of growth defect at 15°C of host strain. Severe reduction of enzyme activity and increased PNPase expression levels) [Briani 2007]; R97C (ratio of phosphorolytic activity to polynucleotide phosphorylase activity 0.1, as compared with 1.0 in wild-type) [Briani 2007]; V304A/V305D (complementation of growth defect at 15°C of host strain) [Briani 2007]
Variants in Escherichia coli: V304A/V305D (ratio of phosphorolytic activity to polynucleotide phosphorylase activity 0.02, as compared with 1.0 in wild-type) [Briani 2007]; V521I (complementation of growth defect at 15°C of host strain. Modest effect of mutation on phosphorolytic activity and protein abundance) [Briani 2007]; V521I (ratio of phosphorolytic activity to polynucleotide phosphorylase activity 0.5, as compared with 1.0 in wild-type) [Briani 2007]; V639D (complementation of growth defect at 15°C of host strain, migrates slower than wild-type on SDS-PAGE, forms of smaller colonies than host strain. Increase in PNPase abundance without significantly impairing phosphorolytic activity) [Briani 2007]; V639D (impaired growth at 15°C, ratio of phosphorolytic activity to polynucleotide phosphorylase activity 0.6, as compared with 1.0 in wild-type) [Briani 2007]; W233Stop (complementation of growth defect at 15°C of host strain) [Briani 2007]; construction of hybrid proteins by replacing the S1 RNA binding domain of RNase II for the S1 from enzyme. PNPase S1 domain can partially restore the RNA-binding ability and exonucleolytic activity of Rnase II and is able to induce the trimerization of the Rnase II-PNPase hybrid protein [Amblar 2007]; C-terminal KH/S1 domain truncated mutant, crystallization data. Mutant binds and cleaves RNA less efficiently with an 8fold reduced binding affinity and forms a less stable trimer. Mutation of Arg-residues in the central channel neck region produces defective enzymes that either bind and cleave RNA less efficiently or generate longer cleaved oligonucleotide products [Shi 2008]; study on the effect of specific mutations in the two RNA binding domains KH and S1. Removal of critical motifs that stabilize the hydrophobic core of each domain, as well as a complete deletion of both severely impaireds binding to RNA. all mutants are enzymatically active but display significant changes in the kinetic behaviour of both phosphorolysis and polymerization activities. Mutants do not autoregulate efficiently and are unable to complement the growth defect of a chromosomal enzmye deletion at 18°C [Matus-Ortega 2007]; R100D (growth at 37°C, not able to grow at 15°C) [Awano 2008]; R319H (growth at 37°C, not able to grow at 15°C) [Awano 2008]; R398D/R399D (growth at 37°C, not able to grow at 15°C) [Awano 2008]; several new pnp alleles constructed. To identify specific cis-acting determinants of PNPase autoregulation and discriminate between the two proposed models, several pnpL DELTApnp-871 mutants and one DELTApnp-1010t DELTApnp-871 chromosomal double mutant are constructed [Carzaniga 2009]
Variants in Escherichia coli: R83A (the mutation has little apparent effect on activity but causes the full-length PNPase to stall on RNA oligomers shorter than eight nucleotides) [Nurmohamed 2009]; in a mutant lacking polyribonucleotide phosphorylase activity, the pattern of outer membrane proteins is changed. In stationary phase, stationary phase regulator MicA RNA levels are increased in the mutant, leading to a decrease in the levels of its target ompA mRNA and the respective protein [Andrade 2008]; deletion of gene pnp in Eschericchia coli strain C-1a leading to strong cell aggregation in liquid medium dependent on the extracellular polysaccharide poly-N-acetylglucosamine. Operon pgaABCD transcript levels are increased in the pnp mutant compared to the wild-type enzyme. Inactivation of the pnp gene induces poly-N-acetylglucosamine production. The aggregative phenotype of the C-5691 (DELTApnp) strain is complemented by basal expression from a multicopy plasmid of the pnp gene under araBp promoter, overview [Carzaniga 2012]; F635A site-directed mutagenesis, the mutant enzyme shows reduced activity compared to the wild-type enzyme [Wong 2013]; F635A/F638A/H650A site-directed mutagenesis, the mutant enzyme shows highly reduced activity and an increased RNA binding constant compared to the wild-type enzyme [Wong 2013]; F635R/F638R/H650R site-directed mutagenesis, the mutant enzyme shows reduced activity and an increased RNA binding constant compared to the wild-type enzyme [Wong 2013]; F638A site-directed mutagenesis, the mutant enzyme shows reduced activity and an increased RNA binding constant compared to the wild-type enzyme [Wong 2013]; G570C site-directed mutagenesis, the mutant enzyme shows highly reduced activity and an increased RNA binding constant compared to the wild-type enzyme [Wong 2013]; G570C/V679A site-directed mutagenesis, the mutant enzyme shows reduced activity compared to the wild-type enzyme [Wong 2013]; H650A site-directed mutagenesis, the mutant enzyme shows reduced activity compared to the wild-type enzyme [Wong 2013]; I555T site-directed mutagenesis, the mutant enzyme shows slightly reduced activity compared to the wild-type enzyme [Wong 2013]; I576A site-directed mutagenesis, the mutant enzyme shows reduced activity and an increased RNA binding constant compared to the wild-type enzyme [Wong 2013]; I576A/F638A site-directed mutagenesis, the mutant enzyme shows reduced activity compared to the wild-type enzyme [Wong 2013]; I576T site-directed mutagenesis, the mutant enzyme shows reduced activity and an increased RNA binding constant compared to the wild-type enzyme [Wong 2013]
Variants in Escherichia coli: I576T/F638A site-directed mutagenesis, the mutant enzyme shows reduced activity and an increased RNA binding constant compared to the wild-type enzyme [Wong 2013]; I576T/T585A site-directed mutagenesis, the mutant enzyme shows reduced activity compared to the wild-type enzyme [Wong 2013]; K571L site-directed mutagenesis, the mutant enzyme shows reduced activity and an increased RNA binding constant compared to the wild-type enzyme [Wong 2013]; K571Q site-directed mutagenesis, the mutant enzyme shows reduced activity and an increased RNA binding constant compared to the wild-type enzyme [Wong 2013]; construction of domain deletion mutants DELTAKH DELTAS1, DELTAKH, and DELTAS1 [Wong 2013]; construction of a strain in which PNPase activity is uncoupled from the degradosome through the deletion of the C-terminal degradosome-scaffold-ing domain of RNase E. Compared with the parental strain, significant differences are distributed across many metabolic pathways, including the Krebs cycle, amino acid synthesis, and glycolysis in the mutant strain. Salient differences are seen for amino acids and increases in the concentrations of succinate, fumarate, and malate, suggesting uncoupling of the two halves of the Krebs cycle [Nurmohamed 2011]; R153A/R372A/R405A/R409A (site-directed mutagenesis) [Nurmohamed 2011]; C1310T (mutation invovled in sRNA regulation defects) [De Lay 2011]; C277T (mutation invovled in sRNA regulation defects) [De Lay 2011]; C943T (mutation invovled in sRNA regulation defects) [De Lay 2011]; G1307A (mutation invovled in sRNA regulation defects) [De Lay 2011]; G1466A (mutation invovled in sRNA regulation defects) [De Lay 2011]; genetic selection and screen for mutants defective in the post-transcriptional regulation of gene expression by sRNAs, i.e. CyaR, SgrS, and RyhB. Each of the pnp mutations isolated, as well as a pnp deletion, are transduced into strain DJ624, overview. The defect in sRNA regulation caused by the pnp mutations is independent of Hfq. While Hfq does not appear to be limiting, it seems possible that lack of PNPase leads to inactivation of Hfq [De Lay 2011]

References:
[Zhou 1997] Zhou, Z.; Deutscher, M.P. An essential function for the phosphate-dependent exoribonucleases RNase PH and polynucleotide phosphorylase (1997), J. Bacteriol., 179, 4391-4395.
[Littauer 1982] Littauer, U.Z.; Soreq, H. Polynucleotide phosphorylase (1982), The Enzymes, 3rd. Ed. (Boyer, P. D. , ed. ), 15B, 517-553.
[Godefroy-Colburn 1972] Godefroy-Colburn, T.; Grunenberg-Manago, M. Polynucleotide phosphorylase (1972), The Enzymes, 3rd. Ed. (Boyer, P. D. , ed. ), 7, 533-574.
[Soreq 1977] Soreq, H.; Littauer, U.Z. Purification and characterization of polynucleotide phosphorylase from Escherichia coli. Probe for the analysis of 3 sequences of RNA (1977), J. Biol. Chem., 252, 6885-6888.
[Smith 1974] Smith, J.C.; Eaton, M.A.W. Purification of polynucleotide phosphorylase by affinity chromatography and some properties of the purified enzymes (1974), Nucleic Acids Res., 1, 1763-1773.
[Carpousis 1994] Carpousis, A.J.; Van Houwe, G.; Ehretsmann, C.; Krisch, H.M. Copurification of E. coli RNase E and PNPase: evidence for a specific association between two enzymes important in RNA processing and degradation (1994), Cell, 76, 889-900.
[Lisitsky 1999] Lisitsky, I.; Schuster, G. Preferential degradation of polyadenylated and polyuridinylated RNAs by the bacterial exoribonuclease polynucleotide phosphorylase (1999), Eur. J. Biochem., 261, 468-474.
[Mohanty 2000] Mohanty, B.K.; Kushner, S.R. Polynucleotide phosphorylase functions both as a 3' -> 5' exonuclease and a poly(A) polymerase in Escherichia coli (2000), Proc. Natl. Acad. Sci. USA, 97, 11966-11971.
[Spickler 2000] Spickler, C.; Mackie, G.A. Action of RNase II and polynucleotide phosphorylase against RNAs containing stem-loops of defined structure (2000), J. Bacteriol., 182, 2422-2427.
[Zangrossi 2000] Zangrossi, S.; Briani, F.; Ghisotti, D.; Regonesi, M.E.; Tortora, P.; Deho, G. Transcriptional and post-transcriptional control of polynucleotide phosphorylase during cold acclimation in Escherichia coli (2000), Mol. Microbiol., 36, 1470-1480.
[Baginsky 2001] Baginsky, S.; Shteiman-Kotler, A.; Liveanu, V.; Yehudai-Resheff, S.; Bellaoui, M.; Settlage, R.E.; Shabanowitz, J.; Hunt, D.F.; Schuster, G.; Gruissem, W. Chloroplast PNPase exists as a homo-multimer enzyme complex that is distinct from the Escherichia coli degradosome (2001), RNA, 7, 1464-1475.
[Hayakawa 2001] Hayakawa, H.; Kuwano, M.; Sekiguchi, M. Specific binding of 8-oxoguanine-containing RNA to polynucleotide phosphorylase protein (2001), Biochemistry, 40, 9977-9982.
[Yehudai-Resheff 2001] Yehudai-Resheff, S.; Hirsh, M.; Schuster, G. Polynucleotide phosphorylase functions as both an exonuclease and a poly(A) polymerase in spinach chloroplasts (2001), Mol. Cell. Biol., 21, 5408-5416.
[Bermudez-Cruz 2002] Bermudez-Cruz, R.M.; Garcia-Mena, J.; Montanez, C. Polynucleotide phosphorylase binds to ssRNA with same affinity as to ssDNA (2002), Biochimie, 84, 321-328.
[Mohanty 2002] Mohanty, B.K.; Kushner, S.R. Polyadenylation of Escherichia coli transcripts plays an integral role in regulating intracellular levels of polynucleotide phosphorylase and RNase E (2002), Mol. Microbiol., 45, 1315-1324.
[Duran-Figueroa 2006] Duran-Figueroa, N.V.; Pina-Escobedo, A.; Schroeder, I.; Simons, R.W.; Garcia-Mena, J. Polynucleotide phosphorylase interacts with ribonuclease E through a betabetaalphabetabetaalpha domain (2006), Biochimie, 88, 725-735.
[Briani 2007] Briani, F.; Del Favero, M.; Capizzuto, R.; Consonni, C.; Zangrossi, S.; Greco, C.; De Gioia, L.; Tortora, P.; Deho, G. Genetic analysis of polynucleotide phosphorylase structure and functions (2007), Biochimie, 89, 145-157.
[Marchi 2007] Marchi, P.; Longhi, V.; Zangrossi, S.; Gaetani, E.; Briani, F.; Deho, G. Autogenous regulation of Escherichia coli polynucleotide phosphorylase during cold acclimation by transcription termination and antitermination (2007), Mol. Genet. Genomics, 278, 75-84.
[Amblar 2007] Amblar, M.; Barbas, A.; Gomez-Puertas, P.; Arraiano, C.M. The role of the S1 domain in exoribonucleolytic activity: substrate specificity and multimerization (2007), RNA, 13, 317-327.
[Shi 2008] Shi, Z.; Yang, W.Z.; Lin-Chao, S.; Chak, K.F.; Yuan, H.S. Crystal structure of Escherichia coli PNPase: Central channel residues are involved in processive RNA degradation (2008), RNA, 14, 2361-2371.
[Matus-Ortega 2007] Matus-Ortega, M.E.; Regonesi, M.E.; Pina-Escobedo, A.; Tortora, P.; Deho, G.; Garcia-Mena, J. The KH and S1 domains of Escherichia coli polynucleotide phosphorylase are necessary for autoregulation and growth at low temperature (2007), Biochim. Biophys. Acta, 1769, 194-203.
[Awano 2008] Awano, N.; Inouye, M.; Phadtare, S. RNase activity of polynucleotide phosphorylase is critical at low temperature in Escherichia coli and is complemented by RNase II (2008), J. Bacteriol., 190, 5924-5933.
[Chang 2008] Chang, S.A.; Cozad, M.; Mackie, G.A.; Jones, G.H. Kinetics of polynucleotide phosphorylase: comparison of enzymes from Streptomyces and Escherichia coli and effects of nucleoside diphosphates (2008), J. Bacteriol., 190, 98-106.
[Carzaniga 2009] Carzaniga, T.; Briani, F.; Zangrossi, S.; Merlino, G.; Marchi, P.; Deho, G. Autogenous regulation of Escherichia coli polynucleotide phosphorylase expression revisited (2009), J. Bacteriol., 191, 1738-1748.
[Del Favero 2008] Del Favero, M.; Mazzantini, E.; Briani, F.; Zangrossi, S.; Tortora, P.; Deho, G. Regulation of Escherichia coli polynucleotide phosphorylase by ATP (2008), J. Biol. Chem., 283, 27355-27359.
[Nurmohamed 2009] Nurmohamed, S.; Vaidialingam, B.; Callaghan, A.J.; Luisi, B.F. Crystal structure of Escherichia coli polynucleotide phosphorylase core bound to RNase E, RNA and manganese: Implications for catalytic mechanism and RNA degradosome assembly (2009), J. Mol. Biol., 389, 17-33.
[Andrade 2008] Andrade, J.M.; Arraiano, C.M. PNPase is a key player in the regulation of small RNAs that control the expression of outer membrane proteins (2008), RNA, 14, 543-551.
[Carzaniga 2012] Carzaniga, T.; Antoniani, D.; Deho, G.; Briani, F.; Landini, P. The RNA processing enzyme polynucleotide phosphorylase negatively controls biofilm formation by repressing poly-N-acetylglucosamine (PNAG) production in Escherichia coli C (2012), BMC Microbiol., 12, 270.
[Becket 2012] Becket, E.; Tse, L.; Yung, M.; Cosico, A.; Miller, J.H. Polynucleotide phosphorylase plays an important role in the generation of spontaneous mutations in Escherichia coli (2012), J. Bacteriol., 194, 5613-5620.
[Wong 2013] Wong, A.G.; McBurney, K.L.; Thompson, K.J.; Stickney, L.M.; Mackie, G.A. The S1 and KH domains of polynucleotide phosphorylase determine the efficiency of RNA binding and autoregulation (2013), J. Bacteriol., 195, 2021-2031.
[Nurmohamed 2011] Nurmohamed, S.; Vincent, H.A.; Titman, C.M.; Chandran, V.; Pears, M.R.; Du, D.; Griffin, J.L.; Callaghan, A.J.; Luisi, B.F. Polynucleotide phosphorylase activity may be modulated by metabolites in Escherichia coli (2011), J. Biol. Chem., 286, 14315-14323.
[De Lay 2011] De Lay, N.; Gottesman, S. Role of polynucleotide phosphorylase in sRNA function in Escherichia coli (2011), RNA, 17, 1172-1189.
[Carzaniga 2015] Carzaniga, T.; Deho, G.; Briani, F. RNase III-independent autogenous regulation of Escherichia coli polynucleotide phosphorylase via translational repression (2015), J. Bacteriol., 197, 1931-1938.
[Bandyra 2016] Bandyra, K.J.; Sinha, D.; Syrjanen, J.; Luisi, B.F.; De Lay, N.R. The ribonuclease polynucleotide phosphorylase can interact with small regulatory RNAs in both protective and degradative modes (2016), RNA, 22, 360-372.
[Carzaniga 2017] Carzaniga, T.; Sbarufatti, G.; Briani, F.; Deho, G. Polynucleotide phosphorylase is implicated in homologous recombination and DNA repair in Escherichia coli (2017), BMC Microbiol., 17, 81 .
[Cameron 2019] Cameron, T.A.; Matz, L.M.; Sinha, D.; De Lay, N.R. Polynucleotide phosphorylase promotes the stability and function of Hfq-binding sRNAs by degrading target mRNA-derived fragments (2019), Nucleic Acids Res., 47, 8821-8837 .